CTSB: pathway-derived functional interactions
Reactome functional interaction network. Organism: Homo sapiens.

- CTSB acts on [catalysis] COL18A1, TLR7, TLR9.
- CTSB is acted on by [expression control] ETS1, NFKB1, RELA, SP3, USF1, USF2.